A glycan

Properties
  Mass: 721.7
  Composition: (GlcNAc)1 (Man)2 (Man3Me)1

Name of this glycan: (GlcNAc)1 (Man)2 (Man3Me)1
KEGG glycan G07063

Cross-references
  CCSD
  GlyTouCan: G82093JZ
  JCGGDB: JCGG-STR012917
